Ortholog: 2-phosphoglycerate kinase
KEGG ortholog K05715
EC: 2.7.2.16

Reactions catalysed:
- 2-Phospho-D-glycerate + ATP <=> 2,3-Bisphospho-D-glycerate + ADP (R02664)

Functional classification:
- KEGG Orthology (KO) > Not Included in Pathway or Brite > Unclassified: metabolism > Enzymes with EC numbers
- Enzymes > 2. Transferases > 2.7  Transferring phosphorus-containing groups > 2.7.2  Phosphotransferases with a carboxy group as acceptor > 2.7.2.16  2-phosphoglycerate kinase

Cross-references:
- COG: COG2074
- GO: 0036357

References:
- Lehmacher A and Hensel R. Cloning, sequencing and expression of the gene encoding 2-phosphoglycerate kinase from Methanothermus fervidus. Mol Gen Genet 242:163-8 (1994) PMID:8159166
